B4GALT1 (Homo sapiens): relations recorded in Recon X
These relations were computed from reaction records, so a cited paper may support only one of the underlying steps.

B4GALT1 catalyses a step that follows the step catalysed by B3GNT2 [PMID 1903938, 3094506, 3144273, 9405390, 9405606, 9435216 and 9 more]; B3GNT3 [PMID 1903938, 3094506, 3144273, 9405390, 9405606, 9435216 and 6 more]; B3GNT4 [PMID 1903938, 3094506, 3144273, 9405390, 9405606, 9435216 and 6 more]; B3GNT7 [PMID 1903938, 3094506, 3144273, 9405390, 9405606, 9435216 and 6 more]; B3GNT8 [PMID 1903938, 3094506, 3144273, 9405390, 9405606, 9435216 and 6 more]; B3GNTL1 [PMID 1903938, 3094506, 3144273, 9405390, 9405606, 9435216 and 6 more]; B4GAT1 [PMID 1903938, 3094506, 3144273, 9405390, 9405606, 9435216 and 6 more]; CHST2 [PMID 1903938, 3094506, 3144273, 9405390, 9435216, 9722682 and 8 more]; CHST4 [PMID 1903938, 3094506, 3144273, 9405390, 9435216, 9722682 and 8 more]; CHST6 [PMID 1903938, 3094506, 3144273, 9405390, 9435216, 9722682 and 8 more]; GCNT3 [PMID 1903938, 3094506, 3144273, 9405390, 9435216, 9915862 and 3 more]; SLC2A1 [PMID 806951, 10759149, 11419947, 11947697, 15384581]; SLC35A2 [PMID 1903938, 3094506, 3144273, 8889805, 9010752, 9399569 and 8 more]; ST3GAL1 [PMID 1903938, 3094506, 3144273, 7901202, 8027041, 8288606 and 5 more]; ST3GAL2 [PMID 1903938, 3094506, 3144273, 7901202, 8027041, 8288606 and 5 more].
B4GALT1 catalyses a step that precedes the step catalysed by B3GNT2 [PMID 1903938, 3094506, 3144273, 9405390, 9405606, 9435216 and 11 more]; B3GNT3 [PMID 1903938, 3094506, 3144273, 9405390, 9405606, 9435216 and 6 more]; B3GNT4 [PMID 1903938, 3094506, 3144273, 9405390, 9405606, 9435216 and 6 more]; B3GNT7 [PMID 1903938, 3094506, 3144273, 9405390, 9405606, 9435216 and 6 more]; B3GNT8 [PMID 1903938, 3094506, 3144273, 9405390, 9405606, 9435216 and 6 more]; B3GNTL1 [PMID 1903938, 3094506, 3144273, 9405390, 9405606, 9435216 and 6 more]; B4GAT1 [PMID 1903938, 3094506, 3144273, 9405390, 9405606, 9435216 and 6 more]; CHST1 [PMID 1903938, 3094506, 3144273, 8991509, 9405390, 9405439 and 5 more]; CHST3 [PMID 1903938, 3094506, 3144273, 8991509, 9405390, 9405439 and 5 more]; ENTPD4 [PMID 1903938, 3094506, 3144273, 9405390, 9435216, 9556635 and 6 more]; ST3GAL1 [PMID 1903938, 3094506, 3144273, 7901202, 8027041, 8288606 and 6 more]; ST3GAL2 [PMID 1903938, 3094506, 3144273, 7901202, 8027041, 8288606 and 6 more]; ST6GAL1 [PMID 4723915, 8027041, 9597550, 9857011, 12763019].
B4GALT1 controls consumption of D-glucopyranose [PMID 11419947, 11947697]; N(4)-\{N-acetyl-beta-D-glucosaminyl-(1->2)-alpha-D-mannosyl-(1->3)-[N-acetyl-beta-D-glucosaminyl-(1->2)-alpha-D-mannosyl-(1->6)]-beta-D-mannosyl-(1->4)-N-acetyl-beta-D-glucosaminyl-(1->4)-[alpha-L-fucosyl-(1->6)]-N-acetyl-beta-D-glucosaminyl\}-L-asparagine [PMID 9597550]; N-acetyl-beta-D-glucosaminyl-1,6-(N-acetyl-beta-D-glucosaminyl-1,3)-N-acetyl-D-galactosaminyl group [PMID 1903938, 3094506, 3144273, 9405390, 9435216, 10747980 and 1 more]; UDP-D-galactose(2-) [PMID 1903938, 3094506, 3144273, 9405390, 9435216, 9597550 and 3 more].
B4GALT1 controls production of UDP(3-) [PMID 806951, 1714903, 1903938, 3094506, 3144273, 9405390 and 13 more]; lactose [PMID 806951, 11419947, 11947697].
B4GALT1 is in a complex with LALBA.